# AT4G29470, phospholipase A2-delta (Arabidopsis thaliana)

Lipid-related gene in the LIPID MAPS Proteome Database (LMP010868). Gene ID 829068. UniProt Q8GV50.

Synonyms: F17A13.290; F17A13_290
EC Number: 3.1.1.4
Catalytic Activity: Phosphatidylcholine + H(2)O = 1- acylglycerophosphocholine + a carboxylate. {ECO:0000255 PROSITE- ProRule:PRU10035}.
Cofactor: Name=Ca(2+); Xref=ChEBI:CHEBI:29108; Note=Binds 1 Ca(2+) ion per subunit.;
Function: PA2 catalyzes the calcium-dependent hydrolysis of the 2- acyl groups in 3-sn-phosphoglycerides. Releases lysophospholipids (LPLs) and free fatty acids (FFAs) from membrane phospholipids in response to hormones and other external stimuli. Plays a role in pollen development and germination and tube growth. {ECO:0000269 PubMed:21278126}.
Similarity: Belongs to the phospholipase A2 family. {ECO:0000305}.
Subcellular Location: Secreted {ECO:0000250}. Endoplasmic reticulum {ECO:0000269 PubMed:21278126}.
Tissue Specificity: Specifically expressed in flowers but at a low level. Detected specifically in the pollen. {ECO:0000269 PubMed:15748654, ECO:0000269 PubMed:21278126}.
BioCyc pathways: phosphatidylcholine acyl editing; phospholipases
GO function: metal ion binding (IEA); phospholipase A2 activity (IEA)
GO process: lipid catabolic process (IEA); phospholipid metabolic process (IEA); pollen development (IMP); pollen germination (IDA); pollen tube growth (IDA)
GO component: endoplasmic reticulum (IDA); extracellular region (IEA)
Domains: Phospholipase A2 domain; Phospholipase A2, active site